Aspirin
Mus musculus, Comparative Toxicogenomics Database, MeSH D001241

Aspirin results in decreased expression of mRNA:
- Casp3, Ccl3, Ctsb, Gfap, Gpx1, Il1b, Ncf1, Snca, Sod2, Tnf (PMID 21353610)
- Mmp2, Mmp9 (PMID 19462226)
- Cx3cl1 (PMID 19997773)
- Pla2g4a (PMID 10706128)

Aspirin results in increased expression of mRNA:
- Ppara, Pparg, Timp1 (PMID 19462226)
- Apoa1, Pon1 (PMID 18519978)
- Itgb3, Lif (PMID 21035850)
- Ptgs2 (PMID 10706128)
- Socs2 (PMID 16415877)

Aspirin results in increased expression of protein:
- Bax, Cdkn1b, Trp53 (PMID 16880202)
- Il6, Tnf (PMID 16413386)
- Itgb3, Lif (PMID 21035850)
- Mki67 (PMID 38563870)

Aspirin results in decreased expression of protein:
- Bcl2, Bcl2l1, Il6 (PMID 20886344)
- Cx3cl1 (PMID 19997773)
- Ikbkb (PMID 16880202)
- Nos2 (PMID 10860828)

Aspirin results in increased activity of protein:
- Casp3, Casp9 (PMID 16880202)

Aspirin results in decreased secretion of protein:
- Mmp2, Mmp9 (PMID 19462226)

Aspirin affects the expression of mRNA:
- Abca1 (PMID 21088444)

Aspirin results in decreased activity of protein:
- Ptgs1 (PMID 12242329)

Aspirin affects the expression of protein:
- Scarb1 (PMID 16816107)

Aspirin results in decreased phosphorylation of protein:
- Stat3 (PMID 20886344)

Aspirin results in increased secretion of protein:
- Timp1 (PMID 19462226)

Aspirin affects the secretion of protein:
- Tnf (PMID 9281604)

Aspirin results in decreased expression of:
- Vegfa (PMID 15345513)

Interactions in context:
- Aspirin affects the expression of and affects the activity of ABCA1 protein (PMID 21088444)
- PPARA affects the reaction [Aspirin affects the expression of ABCA1 mRNA] (PMID 21088444)
- PPARA affects the reaction [Aspirin affects the expression of ABCA1 protein] (PMID 21088444)
- Aspirin inhibits the reaction [Hydrogen Peroxide results in increased expression of AGTR1A mRNA] (PMID 22306536)
- AHR mutant form inhibits the reaction [Aspirin results in increased activity of PON1 protein] (PMID 18519978)
- AHR mutant form inhibits the reaction [Aspirin results in increased expression of APOA1 mRNA] (PMID 18519978)
- AHR mutant form inhibits the reaction [Aspirin results in increased expression of PON1 mRNA] (PMID 18519978)
- APAF1 results in increased susceptibility to Aspirin (PMID 11228543)
- Aspirin promotes the reaction [APOA1 affects the transport of Cholesterol] (PMID 21088444)
- PPARA affects the reaction [Aspirin promotes the reaction [APOA1 affects the transport of Cholesterol]] (PMID 21088444)
- Aspirin inhibits the reaction [APOC1 results in increased abundance of Triglycerides] (PMID 21862721)
- Aspirin inhibits the reaction [APOE gene mutant form results in decreased susceptibility to Arachidonic Acid] (PMID 20530721)
- Aspirin inhibits the reaction [[Benzo(a)pyrene affects the expression of APP protein] which results in increased abundance of amyloid beta-protein (1-42)] (PMID 37364758)
- Aspirin inhibits the reaction [Cisplatin results in increased expression of BAX protein] (PMID 37179038)
- Aspirin inhibits the reaction [[Azoxymethane co-treated with Dextran Sulfate] results in increased expression of BCL2 protein] (PMID 25449198)
- Aspirin inhibits the reaction [Cisplatin results in decreased expression of BCL2 mRNA] (PMID 37179038)
- Aspirin inhibits the reaction [Cisplatin results in decreased expression of BCL2 protein] (PMID 37179038)
- Aspirin inhibits the reaction [Benzo(a)pyrene results in decreased expression of BDNF mRNA] (PMID 34979192)
- Aspirin inhibits the reaction [Benzo(a)pyrene results in decreased expression of BDNF mRNA alternative form] (PMID 34979192)
- Aspirin inhibits the reaction [Benzo(a)pyrene results in decreased expression of BDNF protein] (PMID 34979192, 37364758)
- Aspirin inhibits the reaction [Benzo(a)pyrene results in increased methylation of BDNF promoter alternative form] (PMID 34979192)
- Aspirin inhibits the reaction [[Azoxymethane co-treated with Dextran Sulfate] results in increased expression of BIRC5 protein] (PMID 25449198)
- Aspirin inhibits the reaction [Cisplatin results in increased expression of CASP3 protein] (PMID 37179038)
- CES2C protein results in increased hydrolysis of Aspirin (PMID 22513142)
- CES2E protein results in increased hydrolysis of Aspirin (PMID 22513142)
- Aspirin inhibits the reaction [[Azoxymethane co-treated with Dextran Sulfate] results in increased expression of CFLAR protein] (PMID 25449198)
- Aspirin inhibits the reaction [Benzo(a)pyrene results in increased expression of DNMT1 mRNA] (PMID 34979192)
- Aspirin inhibits the reaction [Benzo(a)pyrene results in increased expression of DNMT1 protein] (PMID 34979192)
- Aspirin inhibits the reaction [Benzo(a)pyrene results in increased expression of DNMT3A mRNA] (PMID 34979192)
- Aspirin inhibits the reaction [Benzo(a)pyrene results in increased expression of DNMT3A protein] (PMID 34979192)
- Aspirin inhibits the reaction [Benzo(a)pyrene results in increased expression of DNMT3B mRNA] (PMID 34979192)
- Aspirin inhibits the reaction [Benzo(a)pyrene results in increased expression of DNMT3B protein] (PMID 34979192)
- Aspirin inhibits the reaction [Benzo(a)pyrene results in increased expression of ENTPD4 mRNA] (PMID 37364758)
- Aspirin promotes the reaction [EPHX2 gene mutant form results in decreased susceptibility to Lipopolysaccharides] (PMID 19896470)
- EPHX2 gene mutant form promotes the reaction [Aspirin inhibits the reaction [Lipopolysaccharides results in increased abundance of Dinoprostone]] (PMID 19896470)
- EPHX2 gene mutant form promotes the reaction [Aspirin inhibits the reaction [Lipopolysaccharides results in increased abundance of Prostaglandin D2]] (PMID 19896470)
- EPHX2 gene mutant form promotes the reaction [[Lipopolysaccharides co-treated with Aspirin] results in decreased abundance of 11,12-dihydroxyeicosatrienoic acid] (PMID 19896470)
- EPHX2 gene mutant form promotes the reaction [[Lipopolysaccharides co-treated with Aspirin] results in decreased abundance of 14,15-dihydroxyeicosatrienoic acid] (PMID 19896470)
- Aspirin inhibits the reaction [Benzo(a)pyrene results in decreased expression of GDNF protein] (PMID 37364758)
- Aspirin inhibits the reaction [Acetaminophen results in increased expression of IFNG mRNA] (PMID 19164858)
- Aspirin inhibits the reaction [Acetaminophen results in increased expression of IL18 mRNA] (PMID 19164858)
- Aspirin inhibits the reaction [Acetaminophen results in increased expression of IL1B mRNA] (PMID 19164858)
- Aspirin inhibits the reaction [Acetaminophen results in increased expression of IL1B protein] (PMID 19164858)
- Aspirin inhibits the reaction [Cisplatin results in increased expression of IL1B mRNA] (PMID 37179038)
- Aspirin inhibits the reaction [Cisplatin results in increased expression of IL6 mRNA] (PMID 37179038)
- Aspirin inhibits the reaction [Cisplatin results in increased expression of IL6 protein] (PMID 37179038)
- Aspirin inhibits the reaction [Lipopolysaccharides results in increased secretion of IL6 protein] (PMID 19896470)
- Aspirin inhibits the reaction [LDLR gene mutant form results in decreased susceptibility to Arachidonic Acid] (PMID 20530721)
- Aspirin results in decreased phosphorylation of and results in decreased activity of MAPK1 protein (PMID 10993886)
- Aspirin results in decreased phosphorylation of and results in decreased activity of MAPK3 protein (PMID 10993886)
- Aspirin inhibits the reaction [Benzo(a)pyrene results in decreased expression of MIR1306 mRNA] (PMID 37364758)
- Aspirin inhibits the reaction [Benzo(a)pyrene results in increased expression of MIR199B mRNA] (PMID 37364758)
- Aspirin inhibits the reaction [Benzo(a)pyrene results in decreased expression of MIR26B mRNA] (PMID 37364758)
- Aspirin inhibits the reaction [Copper results in increased activity of MT1 promoter] (PMID 14576086)
- Aspirin inhibits the reaction [Hydrogen Peroxide results in increased expression of NCF1 mRNA] (PMID 22306536)
- Aspirin inhibits the reaction [Cisplatin results in decreased expression of ND1 mRNA] (PMID 37179038)
- Aspirin inhibits the reaction [Cisplatin results in decreased expression of ND3 mRNA] (PMID 37179038)
- Aspirin inhibits the reaction [Cisplatin results in decreased expression of NDUFS4 mRNA] (PMID 37179038)
- Aspirin inhibits the reaction [Lipopolysaccharides promotes the reaction [[RELA protein co-treated with NFKB1 protein] binds to TNF promoter]] (PMID 9281604)
- [Pertussis Toxin co-treated with Dithiothreitol] inhibits the reaction [Aspirin inhibits the reaction [Lipopolysaccharides promotes the reaction [[RELA protein co-treated with NFKB1 protein] binds to TNF promoter]]] (PMID 9281604)
- [Aspirin results in decreased expression of NOS2 protein] which results in decreased chemical synthesis of Nitric Oxide (PMID 10860828)
- Aspirin inhibits the reaction [Cisplatin results in decreased expression of NRF1 protein] (PMID 37179038)
- P2RY12 affects the susceptibility to Aspirin (PMID 14597584)
- Aspirin inhibits the reaction [Cisplatin results in decreased expression of PPARGC1A mRNA] (PMID 37179038)
- Aspirin inhibits the reaction [Cisplatin results in decreased expression of PRKAA1 protein] (PMID 37179038)
- Aspirin promotes the reaction [lipopolysaccharide, Escherichia coli O111 B4 results in decreased expression of PTGS1 protein] (PMID 21513785)
- PTGS1 results in decreased susceptibility to [Hydrochloric Acid co-treated with Aspirin] (PMID 15236176)
- [Aspirin co-treated with Hydrochloric Acid] results in increased expression of PTGS2 mRNA (PMID 15236176)
- [Aspirin co-treated with Hydrochloric Acid] results in increased expression of PTGS2 protein (PMID 15236176)
- [[Aspirin co-treated with Hydrochloric Acid] results in increased expression of PTGS2 protein] which results in increased abundance of Dinoprostone (PMID 15236176)
- Aspirin inhibits the reaction [lipopolysaccharide, Escherichia coli O111 B4 results in increased expression of PTGS2 mRNA] (PMID 21513785)
- Aspirin inhibits the reaction [lipopolysaccharide, Escherichia coli O111 B4 results in increased expression of PTGS2 protein] (PMID 21513785)
- Aspirin inhibits the reaction [[Azoxymethane co-treated with Dextran Sulfate] affects the localization of and results in increased phosphorylation of RELA protein] (PMID 25449198)
- Aspirin inhibits the reaction [Lipopolysaccharides results in increased localization of RELA protein] (PMID 18786831)
- Aspirin results in decreased phosphorylation of and results in decreased activity of RPS6KB1 protein (PMID 10993886)
- butyloxycarbonyl-phenylalanyl-leucyl-phenylalanyl-leucyl-phenylalanine inhibits the reaction [Aspirin results in increased expression of SOCS2 mRNA] (PMID 16415877)
- SOCS2 affects the reaction [Aspirin inhibits the reaction [Lipopolysaccharides results in increased secretion of TNF protein]] (PMID 16415877)
- Aspirin inhibits the reaction [Cisplatin results in decreased activity of SOD1 protein] (PMID 37179038)
- Aspirin inhibits the reaction [Cisplatin results in decreased expression of TFAM protein] (PMID 37179038)
- [Aspirin co-treated with Lipopolysaccharides] results in increased secretion of TNF protein (PMID 17328244)
- Aspirin inhibits the reaction [Acetaminophen results in increased expression of TNF mRNA] (PMID 19164858)
- Aspirin inhibits the reaction [Benzo(a)pyrene results in increased expression of TNF protein] (PMID 37364758)
- Aspirin inhibits the reaction [Cisplatin results in increased expression of TNF mRNA] (PMID 37179038)
- Aspirin inhibits the reaction [Cisplatin results in increased expression of TNF protein] (PMID 37179038)
- Aspirin inhibits the reaction [Lipopolysaccharides results in increased expression of TNF mRNA] (PMID 9281604)
- Aspirin inhibits the reaction [Lipopolysaccharides results in increased secretion of TNF protein] (PMID 16415877, 9281604)
- Aspirin inhibits the reaction [TNF protein results in increased abundance of Dinoprostone] (PMID 15489888)
- Aspirin inhibits the reaction [TNF protein results in increased secretion of Dinoprostone] (PMID 15489888)
- [Pertussis Toxin co-treated with Dithiothreitol] inhibits the reaction [Aspirin inhibits the reaction [Lipopolysaccharides results in increased expression of TNF mRNA]] (PMID 9281604)
- Aspirin inhibits the reaction [Cisplatin results in decreased expression of UQCRC2 mRNA] (PMID 37179038)
- nitroaspirin inhibits the reaction [Aspirin results in decreased expression of VEGFA] (PMID 15345513)
- Aspirin inhibits the reaction [[Azoxymethane co-treated with Dextran Sulfate] results in increased expression of XIAP protein] (PMID 25449198)

Effects on cell and tissue processes:
- Aspirin results in increased apoptotic cell clearance, in Neutrophils (PMID 16936242)
- Acetylcysteine inhibits the reaction [Aspirin results in increased apoptotic process], in Brain, Neurons, Cell Line, Tumor (PMID 16880202)
- APAF1 mutant form inhibits the reaction [Aspirin results in increased apoptotic process], in Embryo, Mammalian, Fibroblasts, Cell Line (PMID 11228543)
- Aspirin inhibits the reaction [arsenite results in increased apoptotic process], in Epidermis, Cell Line (PMID 11848479)
- Aspirin inhibits the reaction [IL1A protein results in decreased apoptotic process], in Neutrophils (PMID 16936242)
- Aspirin inhibits the reaction [Lipopolysaccharides results in decreased apoptotic process], in Neutrophils (PMID 16936242)
- Aspirin inhibits the reaction [PRNP results in increased apoptotic process], in Brain, Neurons, Cell Line, Tumor (PMID 18547651)
- Aspirin results in increased apoptotic process, in Embryo, Mammalian, Fibroblasts, Cell Line (PMID 11228543)
- Aspirin results in increased apoptotic process (PMID 12171603)
- Aspirin results in increased apoptotic process, in Brain, Neurons, Cell Line, Tumor (PMID 16880202)
- Aspirin results in increased apoptotic process, in Neutrophils (PMID 16936242)
- Aspirin results in increased apoptotic process, in Colon (PMID 20886344)
- Aspirin inhibits the reaction [Benzo(a)pyrene results in decreased associative learning] (PMID 34979192)
- Aspirin inhibits the reaction [Cisplatin results in decreased calcium-dependent ATPase activity], in Kidney (PMID 37179038)
- Aspirin results in increased cell differentiation, in Brain, Neurons, Cell Line, Tumor (PMID 16880202)
- Aspirin inhibits the reaction [Amino Acids, Peptides, and Proteins results in increased cell population proliferation], in T-Lymphocytes, Cell Line (PMID 17328244)
- Aspirin inhibits the reaction [IL2 protein results in increased cell population proliferation], in T-Lymphocytes, Cell Line (PMID 17328244)
- Aspirin inhibits the reaction [Cisplatin results in decreased cell redox homeostasis], in Kidney (PMID 37179038)
- Aspirin inhibits the reaction [Benzo(a)pyrene results in decreased cellular metabolic process], in Hippocampus, Neurons, Cell Line, Transformed (PMID 37364758)
- Aspirin affects cellular response to stress, in Bone Marrow, Mast Cells, Cells, Cultured (PMID 16413386)
- Aspirin inhibits the reaction [Benzo(a)pyrene results in increased inflammatory response], in Hippocampus (PMID 37364758)
- Aspirin inhibits the reaction [Benzo(a)pyrene results in decreased memory] (PMID 34979192)
- Aspirin inhibits the reaction [Benzo(a)pyrene results in increased necrotic cell death], in Cerebral Cortex, Neurons (PMID 37364758)
- Aspirin inhibits the reaction [Cisplatin results in increased negative regulation of ATP biosynthetic process], in Kidney (PMID 37179038)
- Aspirin inhibits the reaction [Benzo(a)pyrene results in increased negative regulation of cell population proliferation], in Hippocampus, Neurons, Cell Line, Transformed (PMID 34979192)
- Aspirin inhibits the reaction [Benzo(a)pyrene results in increased negative regulation of locomotion involved in locomotory behavior] (PMID 34979192)
- Aspirin inhibits the reaction [Cisplatin results in increased negative regulation of mitochondrial DNA replication], in Kidney (PMID 37179038)
- Aspirin inhibits the reaction [Benzo(a)pyrene results in increased negative regulation of multicellular organism growth], in Body Regions (PMID 34979192)
- Aspirin inhibits the reaction [Benzo(a)pyrene results in decreased neuron projection], in Hippocampus, Neurons, Cell Line, Transformed (PMID 37364758)
- Aspirin inhibits the reaction [Benzo(a)pyrene results in increased positive regulation of apoptotic process], in Hippocampus (PMID 34979192)
- Aspirin inhibits the reaction [Benzo(a)pyrene results in increased positive regulation of apoptotic process], in Hippocampus, Neurons, Cell Line, Transformed (PMID 34979192)
- Aspirin inhibits the reaction [Cisplatin results in increased positive regulation of apoptotic process], in Kidney, Kidney Tubules (PMID 37179038)
- Aspirin inhibits the reaction [Benzo(a)pyrene results in increased positive regulation of cytolysis], in Hippocampus (PMID 34979192)
- Aspirin inhibits the reaction [Benzo(a)pyrene results in increased positive regulation of cytolysis], in Hippocampus, Neurons, Cell Line, Transformed (PMID 34979192)
- Aspirin inhibits the reaction [Asbestos, Crocidolite results in increased positive regulation of DNA-binding transcription factor activity], in Lung (PMID 26368635)
- Aspirin inhibits the reaction [Asbestos, Crocidolite results in increased positive regulation of DNA-binding transcription factor activity], in Epidermis, Cell Line (PMID 26368635)
- Aspirin inhibits the reaction [Silicon Dioxide results in increased positive regulation of DNA-binding transcription factor activity], in Epidermis, Cell Line (PMID 26368635)
- Aspirin affects positive regulation of interleukin-6 production, in Bone Marrow, Mast Cells, Cells, Cultured (PMID 16413386)
- Aspirin inhibits the reaction [Cisplatin results in increased positive regulation of lipid catabolic process], in Kidney (PMID 37179038)
- Aspirin affects positive regulation of mast cell activation, in Bone Marrow, Mast Cells, Cells, Cultured (PMID 16413386)
- Aspirin inhibits the reaction [Cisplatin results in increased positive regulation of nitric oxide biosynthetic process], in Kidney (PMID 37179038)
- Aspirin inhibits the reaction [Cisplatin results in increased positive regulation of reactive oxygen species biosynthetic process], in Kidney (PMID 37179038)
- Aspirin affects positive regulation of toll-like receptor signaling pathway, in Bone Marrow, Mast Cells, Cells, Cultured (PMID 16413386)
- Aspirin affects positive regulation of tumor necrosis factor production, in Bone Marrow, Mast Cells, Cells, Cultured (PMID 16413386)
- Aspirin results in decreased regulation of mitochondrial membrane potential, in Brain, Neurons, Cell Line, Tumor (PMID 16880202)
- Aspirin inhibits the reaction [Benzo(a)pyrene results in decreased swimming behavior] (PMID 34979192)
